Schematic diagram showing the proposed mechanism by which the Hippo signaling pathway regulates ovarian cancer
The HIPPO pathway in gynecological malignancies. Dongying Wang, et al. Am J Cancer Res. 2020;10(2):610-629. PMC7061741, F5

A schematic diagram showing the proposed mechanism by which the Hippo signaling pathway regulates ovarian cancer. In normal ovarian tissues, deactivated FGF ligands, such as FGFRs, are insufficient to activate YAP, leading to ubiquitin-dependent degradation of YAP proteins. In ovarian cancer tissues, the nuclear accumulation of YAP protein stimulates the expression of FGFs, FGFRs and AREG, thereby activating FGF receptors and EGFR, which in turn interact with downstream signaling pathways, such as the PI3K and MAPK pathways, inhibiting the Hippo pathway and activating the YAP protein. Moreover, the NRSF, UCA1, and LPA-G12/13-RhoA-ROCK-PP1A-YAP signaling pathways can stimulate the expression of YAP, miRNA-129-5p, and miRNA-149-5p and inhibit the expression of YAP, which affects the occurrence and development of ovarian cancer.

Automatic matches of the figure's words to Homo sapiens gene names (unchecked): LPA, EGFR, AREG, LATS1, SAV1, MST1, UCA1, AMOT, FGFR1, FGFR3, FGFR2, FGFR4
